Flavonoid biosynthesis pathway in tomato
Different Reactive Oxygen Species Scavenging Properties of Flavonoids Determine Their Abilities to Extend the Shelf Life of Tomato. Yang Zhang, et al. Plant Physiol. 2015 Nov;169(3):1568-1583. PMC4634045, F1

Flavonoid biosynthesis pathway in tomato. A, Basic structures of an anthocyanin and a flavonol. Common modification positions include 3′ (R1), 4′ (R2), 5′ (R3), 3 (R4), 5 (R5), and 7 (R6) of each ring. B, Schematic representation of the flavonoid biosynthetic pathway in tomato. Compounds highlighted in purple are the major anthocyanins identified in tomato fruit, and major flavonols are highlighted in orange. From the top, abbreviations are as follows: PAL, Phe ammonia lyase; 4CL, 4-coumarate:CoA ligase; C4H, cinnamate 4-hydroxylase; C3H, 4-coumarate 3-hydroxylase; CHS, chalcone synthase; CHI, chalcone isomerase; F3′H, flavonoid-3′-hydroxylase; FLS, flavonol synthase; DFR, dihydroflavonol reductase; ANS, anthocyanidin synthase; 3GT, flavonoid 3-O-glucosyltransferase; RT, flavonoid 3-O-glucoside-rhamnosyltransferase; AT, anthocyanin acyltransferase; 5GT, flavonoid-5-glucosyltransferase; and OMT, O-methyltransferase.
